Biotin biosynthesis in Zymomonas mobilis subsp. mobilis (strain ATCC 31821 / ZM4 / CP4)

Class: Cofactor biosynthesis

Sub-pathway: biotin from 7,8-diaminononanoate
Step 2 of 2: Biotin synthase, gene bioB (ZMO0094), UniProt Q5NRD6, EC 2.8.1.6
  (4R,5S)-dethiobiotin + (sulfur carrier)-SH + 2 reduced [2Fe-2S]-[ferredoxin] + 2 S-adenosyl-L-methionine = (sulfur carrier)-H + biotin + 2 5'-deoxyadenosine + 2 L-methionine + 2 oxidized [2Fe-2S]-[ferredoxin] [RHEA:22060]
  Cofactors: [4Fe-4S] cluster, [2Fe-2S] cluster
  Evidence for the pathway: by sequence model
